(2Z,4S,5R)-2-amino-4,5,6-trihydroxyhex-2-enoate (cpd34511) in ModelSEED biochemistry

formula C6H11NO5, charge 0, mass 176.149; SMILES [NH3+]/C(=C\[C@H](O)[C@H](O)CO)C(=O)[O-]; InChIKey BWCRWWBHRAOURT-VYOXQMNSSA-N

Synonyms: (2Z)-2-azaniumyl-2,3-dideoxy-D-erythro-hex-2-enonate

MetaCyc CPD-16808; ChEBI 131706

Formed in:
- Glucosaminate <=> H2O + (2Z,4S,5R)-2-amino-4,5,6-trihydroxyhex-2-enoate (rxn47557)
Consumed in:
- (2Z,4S,5R)-2-amino-4,5,6-trihydroxyhex-2-enoate => (4S,5R)-4,5,6-trihydroxy-2-iminohexanoate (rxn44856)